Reaction class: C1b-C6a:N1b+*+*-*+O6a+O6a:C1b-C1b
KEGG reaction class RC03023 (atom-type changes at the reaction centre, the different atoms and the matched atoms)

## Substrate-product pairs
* 6-Hydroxypseudooxynicotine / 6-Hydroxy-3-succinoylpyridine
* 3-Succinoylpyridine / Pseudooxynicotine

## Reactions
* 6-Hydroxypseudooxynicotine + 2 H2O <=> 6-Hydroxy-3-succinoylpyridine + Methylamine (R09471)
* Pseudooxynicotine + H2O <=> 3-Succinoylpyridine + Methylamine (R11178)

## Pathways
* Nicotinate and nicotinamide metabolism (rn00760)
* Metabolic pathways (rn01100)
* Microbial metabolism in diverse environments (rn01120)

## Orthologs
* nicotine oxidoreductase (K20170)
